Organism: Bos taurus

Pathways
Cardiolipin Biosynthesis CL(16:0/22:6(4Z,7Z,10Z,13Z,16Z,19Z)/22:5(4Z,7Z,10Z,13Z,16Z)/22:5(7Z,10Z,13Z,16Z,19Z)) (SMP0077672); Cardiolipin Biosynthesis CL(16:0/22:6(4Z,7Z,10Z,13Z,16Z,19Z)/22:5(4Z,7Z,10Z,13Z,16Z)/22:6(4Z,7Z,10Z,13Z,16Z,19Z)) (SMP0077673); Cardiolipin Biosynthesis CL(16:0/22:6(4Z,7Z,10Z,13Z,16Z,19Z)/22:5(7Z,10Z,13Z,16Z,19Z)/16:0) (SMP0077674); Cardiolipin Biosynthesis CL(16:0/22:6(4Z,7Z,10Z,13Z,16Z,19Z)/22:5(7Z,10Z,13Z,16Z,19Z)/22:5(4Z,7Z,10Z,13Z,16Z)) (SMP0077675); Cardiolipin Biosynthesis CL(16:0/22:6(4Z,7Z,10Z,13Z,16Z,19Z)/22:5(7Z,10Z,13Z,16Z,19Z)/22:5(7Z,10Z,13Z,16Z,19Z)) (SMP0077676); Cardiolipin Biosynthesis CL(16:0/22:6(4Z,7Z,10Z,13Z,16Z,19Z)/22:5(7Z,10Z,13Z,16Z,19Z)/22:6(4Z,7Z,10Z,13Z,16Z,19Z)) (SMP0077677); Cardiolipin Biosynthesis CL(16:0/22:6(4Z,7Z,10Z,13Z,16Z,19Z)/22:6(4Z,7Z,10Z,13Z,16Z,19Z)/16:0) (SMP0077678); Cardiolipin Biosynthesis CL(16:0/22:6(4Z,7Z,10Z,13Z,16Z,19Z)/22:6(4Z,7Z,10Z,13Z,16Z,19Z)/16:1(9Z)) (SMP0077679); Cardiolipin Biosynthesis CL(16:0/22:6(4Z,7Z,10Z,13Z,16Z,19Z)/22:6(4Z,7Z,10Z,13Z,16Z,19Z)/18:0) (SMP0077680); Cardiolipin Biosynthesis CL(16:0/22:6(4Z,7Z,10Z,13Z,16Z,19Z)/22:6(4Z,7Z,10Z,13Z,16Z,19Z)/18:1(11Z)) (SMP0077681); Cardiolipin Biosynthesis CL(16:0/22:6(4Z,7Z,10Z,13Z,16Z,19Z)/22:6(4Z,7Z,10Z,13Z,16Z,19Z)/18:1(9Z)) (SMP0077682); Cardiolipin Biosynthesis CL(16:0/22:6(4Z,7Z,10Z,13Z,16Z,19Z)/22:6(4Z,7Z,10Z,13Z,16Z,19Z)/18:2(9Z,12Z)) (SMP0077683); Cardiolipin Biosynthesis CL(16:0/22:6(4Z,7Z,10Z,13Z,16Z,19Z)/22:6(4Z,7Z,10Z,13Z,16Z,19Z)/20:4(5Z,8Z,11Z,14Z)) (SMP0077684); Cardiolipin Biosynthesis CL(16:0/22:6(4Z,7Z,10Z,13Z,16Z,19Z)/22:6(4Z,7Z,10Z,13Z,16Z,19Z)/22:5(4Z,7Z,10Z,13Z,16Z)) (SMP0077685); Cardiolipin Biosynthesis CL(16:0/22:6(4Z,7Z,10Z,13Z,16Z,19Z)/22:6(4Z,7Z,10Z,13Z,16Z,19Z)/22:5(7Z,10Z,13Z,16Z,19Z)) (SMP0077686); Cardiolipin Biosynthesis CL(16:0/22:6(4Z,7Z,10Z,13Z,16Z,19Z)/22:6(4Z,7Z,10Z,13Z,16Z,19Z)/22:6(4Z,7Z,10Z,13Z,16Z,19Z)) (SMP0077687); Cardiolipin Biosynthesis CL(16:1(9Z)/16:0/16:1(9Z)/16:0) (SMP0077688); Cardiolipin Biosynthesis CL(16:1(9Z)/16:0/16:1(9Z)/16:1(9Z)) (SMP0077689); Cardiolipin Biosynthesis CL(16:1(9Z)/16:0/16:1(9Z)/18:0) (SMP0077690); Cardiolipin Biosynthesis CL(16:1(9Z)/16:0/16:1(9Z)/18:1(11Z)) (SMP0077691); Cardiolipin Biosynthesis CL(16:1(9Z)/16:0/16:1(9Z)/18:1(9Z)) (SMP0077692); Cardiolipin Biosynthesis CL(16:1(9Z)/16:0/16:1(9Z)/18:2(9Z,12Z)) (SMP0077693); Cardiolipin Biosynthesis CL(16:1(9Z)/16:0/16:1(9Z)/20:4(5Z,8Z,11Z,14Z)) (SMP0077694); Cardiolipin Biosynthesis CL(16:1(9Z)/16:0/16:1(9Z)/22:5(4Z,7Z,10Z,13Z,16Z)) (SMP0077695); Cardiolipin Biosynthesis CL(16:1(9Z)/16:0/16:1(9Z)/22:5(7Z,10Z,13Z,16Z,19Z)) (SMP0077696); Cardiolipin Biosynthesis CL(16:1(9Z)/16:0/16:1(9Z)/22:6(4Z,7Z,10Z,13Z,16Z,19Z)) (SMP0077697); Cardiolipin Biosynthesis CL(16:1(9Z)/16:0/18:1(11Z)/16:0) (SMP0077698); Cardiolipin Biosynthesis CL(16:1(9Z)/16:0/18:1(11Z)/16:1(9Z)) (SMP0077699); Cardiolipin Biosynthesis CL(16:1(9Z)/16:0/18:1(11Z)/18:1(11Z)) (SMP0077700); Cardiolipin Biosynthesis CL(16:1(9Z)/16:0/18:1(11Z)/18:1(9Z)) (SMP0077701); Cardiolipin Biosynthesis CL(16:1(9Z)/16:0/18:1(9Z)/16:0) (SMP0077702); Cardiolipin Biosynthesis CL(16:1(9Z)/16:0/18:1(9Z)/16:1(9Z)) (SMP0077703); Cardiolipin Biosynthesis CL(16:1(9Z)/16:0/18:1(9Z)/18:1(11Z)) (SMP0077704); Cardiolipin Biosynthesis CL(16:1(9Z)/16:0/18:1(9Z)/18:1(9Z)) (SMP0077705); Cardiolipin Biosynthesis CL(16:1(9Z)/16:0/18:2(9Z,12Z)/16:0) (SMP0077706); Cardiolipin Biosynthesis CL(16:1(9Z)/16:0/18:2(9Z,12Z)/16:1(9Z)) (SMP0077707); Cardiolipin Biosynthesis CL(16:1(9Z)/16:0/18:2(9Z,12Z)/18:2(9Z,12Z)) (SMP0077708); Cardiolipin Biosynthesis CL(16:1(9Z)/16:0/20:4(5Z,8Z,11Z,14Z)/16:0) (SMP0077709); Cardiolipin Biosynthesis CL(16:1(9Z)/16:0/20:4(5Z,8Z,11Z,14Z)/16:1(9Z)) (SMP0077710); Cardiolipin Biosynthesis CL(16:1(9Z)/16:0/20:4(5Z,8Z,11Z,14Z)/20:4(5Z,8Z,11Z,14Z)) (SMP0077711); Cardiolipin Biosynthesis CL(16:1(9Z)/16:0/22:5(4Z,7Z,10Z,13Z,16Z)/16:0) (SMP0077712); Cardiolipin Biosynthesis CL(16:1(9Z)/16:0/22:5(4Z,7Z,10Z,13Z,16Z)/16:1(9Z)) (SMP0077713); Cardiolipin Biosynthesis CL(16:1(9Z)/16:0/22:5(4Z,7Z,10Z,13Z,16Z)/22:5(4Z,7Z,10Z,13Z,16Z)) (SMP0077714); Cardiolipin Biosynthesis CL(16:1(9Z)/16:0/22:5(4Z,7Z,10Z,13Z,16Z)/22:5(7Z,10Z,13Z,16Z,19Z)) (SMP0077715); Cardiolipin Biosynthesis CL(16:1(9Z)/16:0/22:5(7Z,10Z,13Z,16Z,19Z)/16:0) (SMP0077716); Cardiolipin Biosynthesis CL(16:1(9Z)/16:0/22:5(7Z,10Z,13Z,16Z,19Z)/16:1(9Z)) (SMP0077717); Cardiolipin Biosynthesis CL(16:1(9Z)/16:0/22:5(7Z,10Z,13Z,16Z,19Z)/22:5(4Z,7Z,10Z,13Z,16Z)) (SMP0077718); Cardiolipin Biosynthesis CL(16:1(9Z)/16:0/22:5(7Z,10Z,13Z,16Z,19Z)/22:5(7Z,10Z,13Z,16Z,19Z)) (SMP0077719); Cardiolipin Biosynthesis CL(16:1(9Z)/16:0/22:6(4Z,7Z,10Z,13Z,16Z,19Z)/16:0) (SMP0077720); Cardiolipin Biosynthesis CL(16:1(9Z)/16:0/22:6(4Z,7Z,10Z,13Z,16Z,19Z)/16:1(9Z)) (SMP0077721); Cardiolipin Biosynthesis CL(16:1(9Z)/16:0/22:6(4Z,7Z,10Z,13Z,16Z,19Z)/22:6(4Z,7Z,10Z,13Z,16Z,19Z)) (SMP0077722); Cardiolipin Biosynthesis CL(16:1(9Z)/16:1(9Z)/16:1(9Z)/16:1(9Z)) (SMP0077723); Cardiolipin Biosynthesis CL(16:1(9Z)/16:1(9Z)/16:1(9Z)/18:1(11Z)) (SMP0077724); Cardiolipin Biosynthesis CL(16:1(9Z)/16:1(9Z)/16:1(9Z)/18:1(9Z)) (SMP0077725); Cardiolipin Biosynthesis CL(16:1(9Z)/16:1(9Z)/16:1(9Z)/18:2(9Z,12Z)) (SMP0077726); Cardiolipin Biosynthesis CL(16:1(9Z)/16:1(9Z)/16:1(9Z)/20:4(5Z,8Z,11Z,14Z)) (SMP0077727); Cardiolipin Biosynthesis CL(16:1(9Z)/16:1(9Z)/16:1(9Z)/22:5(4Z,7Z,10Z,13Z,16Z)) (SMP0077728); Cardiolipin Biosynthesis CL(16:1(9Z)/16:1(9Z)/16:1(9Z)/22:5(7Z,10Z,13Z,16Z,19Z)) (SMP0077729); Cardiolipin Biosynthesis CL(16:1(9Z)/16:1(9Z)/16:1(9Z)/22:6(4Z,7Z,10Z,13Z,16Z,19Z)) (SMP0077730); Cardiolipin Biosynthesis CL(16:1(9Z)/16:1(9Z)/18:1(11Z)/16:0) (SMP0077731); Cardiolipin Biosynthesis CL(16:1(9Z)/16:1(9Z)/18:1(11Z)/16:1(9Z)) (SMP0077732); Cardiolipin Biosynthesis CL(16:1(9Z)/16:1(9Z)/18:1(11Z)/18:0) (SMP0077733); Cardiolipin Biosynthesis CL(16:1(9Z)/16:1(9Z)/18:1(11Z)/18:1(11Z)) (SMP0077734); Cardiolipin Biosynthesis CL(16:1(9Z)/16:1(9Z)/18:1(11Z)/18:1(9Z)) (SMP0077735); Cardiolipin Biosynthesis CL(16:1(9Z)/16:1(9Z)/18:1(11Z)/18:2(9Z,12Z)) (SMP0077736); Cardiolipin Biosynthesis CL(16:1(9Z)/16:1(9Z)/18:1(11Z)/20:4(5Z,8Z,11Z,14Z)) (SMP0077737); Cardiolipin Biosynthesis CL(16:1(9Z)/16:1(9Z)/18:1(11Z)/22:5(4Z,7Z,10Z,13Z,16Z)) (SMP0077738); Cardiolipin Biosynthesis CL(16:1(9Z)/16:1(9Z)/18:1(11Z)/22:5(7Z,10Z,13Z,16Z,19Z)) (SMP0077739); Cardiolipin Biosynthesis CL(16:1(9Z)/16:1(9Z)/18:1(11Z)/22:6(4Z,7Z,10Z,13Z,16Z,19Z)) (SMP0077740); Cardiolipin Biosynthesis CL(16:1(9Z)/16:1(9Z)/18:1(9Z)/16:0) (SMP0077741); Cardiolipin Biosynthesis CL(16:1(9Z)/16:1(9Z)/18:1(9Z)/16:1(9Z)) (SMP0077742); Cardiolipin Biosynthesis CL(16:1(9Z)/16:1(9Z)/18:1(9Z)/18:0) (SMP0077743); Cardiolipin Biosynthesis CL(16:1(9Z)/16:1(9Z)/18:1(9Z)/18:1(11Z)) (SMP0077744); Cardiolipin Biosynthesis CL(16:1(9Z)/16:1(9Z)/18:1(9Z)/18:1(9Z)) (SMP0077745); Cardiolipin Biosynthesis CL(16:1(9Z)/16:1(9Z)/18:1(9Z)/18:2(9Z,12Z)) (SMP0077746); Cardiolipin Biosynthesis CL(16:1(9Z)/16:1(9Z)/18:1(9Z)/20:4(5Z,8Z,11Z,14Z)) (SMP0077747); Cardiolipin Biosynthesis CL(16:1(9Z)/16:1(9Z)/18:1(9Z)/22:5(4Z,7Z,10Z,13Z,16Z)) (SMP0077748); Cardiolipin Biosynthesis CL(16:1(9Z)/16:1(9Z)/18:1(9Z)/22:5(7Z,10Z,13Z,16Z,19Z)) (SMP0077749); Cardiolipin Biosynthesis CL(16:1(9Z)/16:1(9Z)/18:1(9Z)/22:6(4Z,7Z,10Z,13Z,16Z,19Z)) (SMP0077750); Cardiolipin Biosynthesis CL(16:1(9Z)/16:1(9Z)/18:2(9Z,12Z)/16:0) (SMP0077751); Cardiolipin Biosynthesis CL(16:1(9Z)/16:1(9Z)/18:2(9Z,12Z)/16:1(9Z)) (SMP0077752); Cardiolipin Biosynthesis CL(16:1(9Z)/16:1(9Z)/18:2(9Z,12Z)/18:0) (SMP0077753); Cardiolipin Biosynthesis CL(16:1(9Z)/16:1(9Z)/18:2(9Z,12Z)/18:1(11Z)) (SMP0077754); Cardiolipin Biosynthesis CL(16:1(9Z)/16:1(9Z)/18:2(9Z,12Z)/18:1(9Z)) (SMP0077755); Cardiolipin Biosynthesis CL(16:1(9Z)/16:1(9Z)/18:2(9Z,12Z)/18:2(9Z,12Z)) (SMP0077756); Cardiolipin Biosynthesis CL(16:1(9Z)/16:1(9Z)/18:2(9Z,12Z)/20:4(5Z,8Z,11Z,14Z)) (SMP0077757); Cardiolipin Biosynthesis CL(16:1(9Z)/16:1(9Z)/18:2(9Z,12Z)/22:5(4Z,7Z,10Z,13Z,16Z)) (SMP0077758); Cardiolipin Biosynthesis CL(16:1(9Z)/16:1(9Z)/18:2(9Z,12Z)/22:5(7Z,10Z,13Z,16Z,19Z)) (SMP0077759); Cardiolipin Biosynthesis CL(16:1(9Z)/16:1(9Z)/18:2(9Z,12Z)/22:6(4Z,7Z,10Z,13Z,16Z,19Z)) (SMP0077760); Cardiolipin Biosynthesis CL(16:1(9Z)/16:1(9Z)/20:4(5Z,8Z,11Z,14Z)/16:0) (SMP0077761); Cardiolipin Biosynthesis CL(16:1(9Z)/16:1(9Z)/20:4(5Z,8Z,11Z,14Z)/16:1(9Z)) (SMP0077762); Cardiolipin Biosynthesis CL(16:1(9Z)/16:1(9Z)/20:4(5Z,8Z,11Z,14Z)/18:0) (SMP0077763); Cardiolipin Biosynthesis CL(16:1(9Z)/16:1(9Z)/20:4(5Z,8Z,11Z,14Z)/18:1(11Z)) (SMP0077764); Cardiolipin Biosynthesis CL(16:1(9Z)/16:1(9Z)/20:4(5Z,8Z,11Z,14Z)/18:1(9Z)) (SMP0077765); Cardiolipin Biosynthesis CL(16:1(9Z)/16:1(9Z)/20:4(5Z,8Z,11Z,14Z)/18:2(9Z,12Z)) (SMP0077766); Cardiolipin Biosynthesis CL(16:1(9Z)/16:1(9Z)/20:4(5Z,8Z,11Z,14Z)/20:4(5Z,8Z,11Z,14Z)) (SMP0077767); Cardiolipin Biosynthesis CL(16:1(9Z)/16:1(9Z)/20:4(5Z,8Z,11Z,14Z)/22:5(4Z,7Z,10Z,13Z,16Z)) (SMP0077768); Cardiolipin Biosynthesis CL(16:1(9Z)/16:1(9Z)/20:4(5Z,8Z,11Z,14Z)/22:5(7Z,10Z,13Z,16Z,19Z)) (SMP0077769); Cardiolipin Biosynthesis CL(16:1(9Z)/16:1(9Z)/20:4(5Z,8Z,11Z,14Z)/22:6(4Z,7Z,10Z,13Z,16Z,19Z)) (SMP0077770); Cardiolipin Biosynthesis CL(16:1(9Z)/16:1(9Z)/22:5(4Z,7Z,10Z,13Z,16Z)/16:0) (SMP0077771); Cardiolipin Biosynthesis CL(16:1(9Z)/16:1(9Z)/22:5(4Z,7Z,10Z,13Z,16Z)/16:1(9Z)) (SMP0077772); Cardiolipin Biosynthesis CL(16:1(9Z)/16:1(9Z)/22:5(4Z,7Z,10Z,13Z,16Z)/18:0) (SMP0077773); Cardiolipin Biosynthesis CL(16:1(9Z)/16:1(9Z)/22:5(4Z,7Z,10Z,13Z,16Z)/18:1(11Z)) (SMP0077774); Cardiolipin Biosynthesis CL(16:1(9Z)/16:1(9Z)/22:5(4Z,7Z,10Z,13Z,16Z)/18:1(9Z)) (SMP0077775); Cardiolipin Biosynthesis CL(16:1(9Z)/16:1(9Z)/22:5(4Z,7Z,10Z,13Z,16Z)/18:2(9Z,12Z)) (SMP0077776); Cardiolipin Biosynthesis CL(16:1(9Z)/16:1(9Z)/22:5(4Z,7Z,10Z,13Z,16Z)/20:4(5Z,8Z,11Z,14Z)) (SMP0077777); Cardiolipin Biosynthesis CL(16:1(9Z)/16:1(9Z)/22:5(4Z,7Z,10Z,13Z,16Z)/22:5(4Z,7Z,10Z,13Z,16Z)) (SMP0077778); Cardiolipin Biosynthesis CL(16:1(9Z)/16:1(9Z)/22:5(4Z,7Z,10Z,13Z,16Z)/22:5(7Z,10Z,13Z,16Z,19Z)) (SMP0077779); Cardiolipin Biosynthesis CL(16:1(9Z)/16:1(9Z)/22:5(4Z,7Z,10Z,13Z,16Z)/22:6(4Z,7Z,10Z,13Z,16Z,19Z)) (SMP0077780); Cardiolipin Biosynthesis CL(16:1(9Z)/16:1(9Z)/22:5(7Z,10Z,13Z,16Z,19Z)/16:0) (SMP0077781); Cardiolipin Biosynthesis CL(16:1(9Z)/16:1(9Z)/22:5(7Z,10Z,13Z,16Z,19Z)/16:1(9Z)) (SMP0077782); Cardiolipin Biosynthesis CL(16:1(9Z)/16:1(9Z)/22:5(7Z,10Z,13Z,16Z,19Z)/18:0) (SMP0077783); Cardiolipin Biosynthesis CL(16:1(9Z)/16:1(9Z)/22:5(7Z,10Z,13Z,16Z,19Z)/18:1(11Z)) (SMP0077784); Cardiolipin Biosynthesis CL(16:1(9Z)/16:1(9Z)/22:5(7Z,10Z,13Z,16Z,19Z)/18:1(9Z)) (SMP0077785); Cardiolipin Biosynthesis CL(16:1(9Z)/16:1(9Z)/22:5(7Z,10Z,13Z,16Z,19Z)/18:2(9Z,12Z)) (SMP0077786); Cardiolipin Biosynthesis CL(16:1(9Z)/16:1(9Z)/22:5(7Z,10Z,13Z,16Z,19Z)/20:4(5Z,8Z,11Z,14Z)) (SMP0077787); Cardiolipin Biosynthesis CL(16:1(9Z)/16:1(9Z)/22:5(7Z,10Z,13Z,16Z,19Z)/22:5(4Z,7Z,10Z,13Z,16Z)) (SMP0077788); Cardiolipin Biosynthesis CL(16:1(9Z)/16:1(9Z)/22:5(7Z,10Z,13Z,16Z,19Z)/22:5(7Z,10Z,13Z,16Z,19Z)) (SMP0077789); Cardiolipin Biosynthesis CL(16:1(9Z)/16:1(9Z)/22:5(7Z,10Z,13Z,16Z,19Z)/22:6(4Z,7Z,10Z,13Z,16Z,19Z)) (SMP0077790); Cardiolipin Biosynthesis CL(16:1(9Z)/16:1(9Z)/22:6(4Z,7Z,10Z,13Z,16Z,19Z)/16:0) (SMP0077791); Cardiolipin Biosynthesis CL(16:1(9Z)/16:1(9Z)/22:6(4Z,7Z,10Z,13Z,16Z,19Z)/16:1(9Z)) (SMP0077792); Cardiolipin Biosynthesis CL(16:1(9Z)/16:1(9Z)/22:6(4Z,7Z,10Z,13Z,16Z,19Z)/18:0) (SMP0077793); Cardiolipin Biosynthesis CL(16:1(9Z)/16:1(9Z)/22:6(4Z,7Z,10Z,13Z,16Z,19Z)/18:1(11Z)) (SMP0077794); Cardiolipin Biosynthesis CL(16:1(9Z)/16:1(9Z)/22:6(4Z,7Z,10Z,13Z,16Z,19Z)/18:1(9Z)) (SMP0077795); Cardiolipin Biosynthesis CL(16:1(9Z)/16:1(9Z)/22:6(4Z,7Z,10Z,13Z,16Z,19Z)/18:2(9Z,12Z)) (SMP0077796); Cardiolipin Biosynthesis CL(16:1(9Z)/16:1(9Z)/22:6(4Z,7Z,10Z,13Z,16Z,19Z)/20:4(5Z,8Z,11Z,14Z)) (SMP0077797); Cardiolipin Biosynthesis CL(16:1(9Z)/16:1(9Z)/22:6(4Z,7Z,10Z,13Z,16Z,19Z)/22:5(4Z,7Z,10Z,13Z,16Z)) (SMP0077798); Cardiolipin Biosynthesis CL(16:1(9Z)/16:1(9Z)/22:6(4Z,7Z,10Z,13Z,16Z,19Z)/22:5(7Z,10Z,13Z,16Z,19Z)) (SMP0077799); Cardiolipin Biosynthesis CL(16:1(9Z)/16:1(9Z)/22:6(4Z,7Z,10Z,13Z,16Z,19Z)/22:6(4Z,7Z,10Z,13Z,16Z,19Z)) (SMP0077800); Cardiolipin Biosynthesis CL(16:1(9Z)/18:0/16:1(9Z)/16:1(9Z)) (SMP0077801); Cardiolipin Biosynthesis CL(16:1(9Z)/18:0/16:1(9Z)/18:0) (SMP0077802); Cardiolipin Biosynthesis CL(16:1(9Z)/18:0/16:1(9Z)/18:1(11Z)) (SMP0077803); Cardiolipin Biosynthesis CL(16:1(9Z)/18:0/16:1(9Z)/18:1(9Z)) (SMP0077804); Cardiolipin Biosynthesis CL(16:1(9Z)/18:0/16:1(9Z)/18:2(9Z,12Z)) (SMP0077805); Cardiolipin Biosynthesis CL(16:1(9Z)/18:0/16:1(9Z)/20:4(5Z,8Z,11Z,14Z)) (SMP0077806); Cardiolipin Biosynthesis CL(16:1(9Z)/18:0/16:1(9Z)/22:5(4Z,7Z,10Z,13Z,16Z)) (SMP0077807); Cardiolipin Biosynthesis CL(16:1(9Z)/18:0/16:1(9Z)/22:5(7Z,10Z,13Z,16Z,19Z)) (SMP0077808); Cardiolipin Biosynthesis CL(16:1(9Z)/18:0/16:1(9Z)/22:6(4Z,7Z,10Z,13Z,16Z,19Z)) (SMP0077809); Cardiolipin Biosynthesis CL(16:1(9Z)/18:0/18:1(11Z)/16:1(9Z)) (SMP0077810); Cardiolipin Biosynthesis CL(16:1(9Z)/18:0/18:1(11Z)/18:0) (SMP0077811); Cardiolipin Biosynthesis CL(16:1(9Z)/18:0/18:1(11Z)/18:1(11Z)) (SMP0077812); Cardiolipin Biosynthesis CL(16:1(9Z)/18:0/18:1(11Z)/18:1(9Z)) (SMP0077813); Cardiolipin Biosynthesis CL(16:1(9Z)/18:0/18:1(9Z)/16:1(9Z)) (SMP0077814); Cardiolipin Biosynthesis CL(16:1(9Z)/18:0/18:1(9Z)/18:0) (SMP0077815); Cardiolipin Biosynthesis CL(16:1(9Z)/18:0/18:1(9Z)/18:1(11Z)) (SMP0077816); Cardiolipin Biosynthesis CL(16:1(9Z)/18:0/18:1(9Z)/18:1(9Z)) (SMP0077817); Cardiolipin Biosynthesis CL(16:1(9Z)/18:0/18:2(9Z,12Z)/16:1(9Z)) (SMP0077818); Cardiolipin Biosynthesis CL(16:1(9Z)/18:0/18:2(9Z,12Z)/18:0) (SMP0077819); Cardiolipin Biosynthesis CL(16:1(9Z)/18:0/18:2(9Z,12Z)/18:2(9Z,12Z)) (SMP0077820); Cardiolipin Biosynthesis CL(16:1(9Z)/18:0/20:4(5Z,8Z,11Z,14Z)/16:1(9Z)) (SMP0077821); Cardiolipin Biosynthesis CL(16:1(9Z)/18:0/20:4(5Z,8Z,11Z,14Z)/18:0) (SMP0077822); Cardiolipin Biosynthesis CL(16:1(9Z)/18:0/20:4(5Z,8Z,11Z,14Z)/20:4(5Z,8Z,11Z,14Z)) (SMP0077823); Cardiolipin Biosynthesis CL(16:1(9Z)/18:0/22:5(4Z,7Z,10Z,13Z,16Z)/16:1(9Z)) (SMP0077824); Cardiolipin Biosynthesis CL(16:1(9Z)/18:0/22:5(4Z,7Z,10Z,13Z,16Z)/18:0) (SMP0077825); Cardiolipin Biosynthesis CL(16:1(9Z)/18:0/22:5(4Z,7Z,10Z,13Z,16Z)/22:5(4Z,7Z,10Z,13Z,16Z)) (SMP0077826); Cardiolipin Biosynthesis CL(16:1(9Z)/18:0/22:5(4Z,7Z,10Z,13Z,16Z)/22:5(7Z,10Z,13Z,16Z,19Z)) (SMP0077827); Cardiolipin Biosynthesis CL(16:1(9Z)/18:0/22:5(7Z,10Z,13Z,16Z,19Z)/16:1(9Z)) (SMP0077828); Cardiolipin Biosynthesis CL(16:1(9Z)/18:0/22:5(7Z,10Z,13Z,16Z,19Z)/18:0) (SMP0077829); Cardiolipin Biosynthesis CL(16:1(9Z)/18:0/22:5(7Z,10Z,13Z,16Z,19Z)/22:5(4Z,7Z,10Z,13Z,16Z)) (SMP0077830); Cardiolipin Biosynthesis CL(16:1(9Z)/18:0/22:5(7Z,10Z,13Z,16Z,19Z)/22:5(7Z,10Z,13Z,16Z,19Z)) (SMP0077831); Cardiolipin Biosynthesis CL(16:1(9Z)/18:0/22:6(4Z,7Z,10Z,13Z,16Z,19Z)/16:1(9Z)) (SMP0077832); Cardiolipin Biosynthesis CL(16:1(9Z)/18:0/22:6(4Z,7Z,10Z,13Z,16Z,19Z)/18:0) (SMP0077833); Cardiolipin Biosynthesis CL(16:1(9Z)/18:0/22:6(4Z,7Z,10Z,13Z,16Z,19Z)/22:6(4Z,7Z,10Z,13Z,16Z,19Z)) (SMP0077834); Cardiolipin Biosynthesis CL(16:1(9Z)/18:1(11Z)/16:1(9Z)/18:1(11Z)) (SMP0077835); Cardiolipin Biosynthesis CL(16:1(9Z)/18:1(11Z)/16:1(9Z)/18:1(9Z)) (SMP0077836); Cardiolipin Biosynthesis CL(16:1(9Z)/18:1(11Z)/16:1(9Z)/18:2(9Z,12Z)) (SMP0077837); Cardiolipin Biosynthesis CL(16:1(9Z)/18:1(11Z)/16:1(9Z)/20:4(5Z,8Z,11Z,14Z)) (SMP0077838); Cardiolipin Biosynthesis CL(16:1(9Z)/18:1(11Z)/16:1(9Z)/22:5(4Z,7Z,10Z,13Z,16Z)) (SMP0077839); Cardiolipin Biosynthesis CL(16:1(9Z)/18:1(11Z)/16:1(9Z)/22:5(7Z,10Z,13Z,16Z,19Z)) (SMP0077840); Cardiolipin Biosynthesis CL(16:1(9Z)/18:1(11Z)/16:1(9Z)/22:6(4Z,7Z,10Z,13Z,16Z,19Z)) (SMP0077841); Cardiolipin Biosynthesis CL(16:1(9Z)/18:1(11Z)/18:1(11Z)/16:0) (SMP0077842); Cardiolipin Biosynthesis CL(16:1(9Z)/18:1(11Z)/18:1(11Z)/16:1(9Z)) (SMP0077843); Cardiolipin Biosynthesis CL(16:1(9Z)/18:1(11Z)/18:1(11Z)/18:0) (SMP0077844); Cardiolipin Biosynthesis CL(16:1(9Z)/18:1(11Z)/18:1(11Z)/18:1(11Z)) (SMP0077845); Cardiolipin Biosynthesis CL(16:1(9Z)/18:1(11Z)/18:1(11Z)/18:1(9Z)) (SMP0077846); Cardiolipin Biosynthesis CL(16:1(9Z)/18:1(11Z)/18:1(11Z)/18:2(9Z,12Z)) (SMP0077847); Cardiolipin Biosynthesis CL(16:1(9Z)/18:1(11Z)/18:1(11Z)/20:4(5Z,8Z,11Z,14Z)) (SMP0077848); Cardiolipin Biosynthesis CL(16:1(9Z)/18:1(11Z)/18:1(11Z)/22:5(4Z,7Z,10Z,13Z,16Z)) (SMP0077849); Cardiolipin Biosynthesis CL(16:1(9Z)/18:1(11Z)/18:1(11Z)/22:5(7Z,10Z,13Z,16Z,19Z)) (SMP0077850); Cardiolipin Biosynthesis CL(16:1(9Z)/18:1(11Z)/18:1(11Z)/22:6(4Z,7Z,10Z,13Z,16Z,19Z)) (SMP0077851); Cardiolipin Biosynthesis CL(16:1(9Z)/18:1(11Z)/18:1(9Z)/16:0) (SMP0077852); Cardiolipin Biosynthesis CL(16:1(9Z)/18:1(11Z)/18:1(9Z)/16:1(9Z)) (SMP0077853); Cardiolipin Biosynthesis CL(16:1(9Z)/18:1(11Z)/18:1(9Z)/18:0) (SMP0077854); Cardiolipin Biosynthesis CL(16:1(9Z)/18:1(11Z)/18:1(9Z)/18:1(11Z)) (SMP0077855); Cardiolipin Biosynthesis CL(16:1(9Z)/18:1(11Z)/18:1(9Z)/18:1(9Z)) (SMP0077856); Cardiolipin Biosynthesis CL(16:1(9Z)/18:1(11Z)/18:1(9Z)/18:2(9Z,12Z)) (SMP0077857); Cardiolipin Biosynthesis CL(16:1(9Z)/18:1(11Z)/18:1(9Z)/20:4(5Z,8Z,11Z,14Z)) (SMP0077858); Cardiolipin Biosynthesis CL(16:1(9Z)/18:1(11Z)/18:1(9Z)/22:5(4Z,7Z,10Z,13Z,16Z)) (SMP0077859); Cardiolipin Biosynthesis CL(16:1(9Z)/18:1(11Z)/18:1(9Z)/22:5(7Z,10Z,13Z,16Z,19Z)) (SMP0077860); Cardiolipin Biosynthesis CL(16:1(9Z)/18:1(11Z)/18:1(9Z)/22:6(4Z,7Z,10Z,13Z,16Z,19Z)) (SMP0077861); Cardiolipin Biosynthesis CL(16:1(9Z)/18:1(11Z)/18:2(9Z,12Z)/16:1(9Z)) (SMP0077862); Cardiolipin Biosynthesis CL(16:1(9Z)/18:1(11Z)/18:2(9Z,12Z)/18:1(11Z)) (SMP0077863); Cardiolipin Biosynthesis CL(16:1(9Z)/18:1(11Z)/18:2(9Z,12Z)/18:1(9Z)) (SMP0077864); Cardiolipin Biosynthesis CL(16:1(9Z)/18:1(11Z)/18:2(9Z,12Z)/18:2(9Z,12Z)) (SMP0077865); Cardiolipin Biosynthesis CL(16:1(9Z)/18:1(11Z)/20:4(5Z,8Z,11Z,14Z)/16:1(9Z)) (SMP0077866); Cardiolipin Biosynthesis CL(16:1(9Z)/18:1(11Z)/20:4(5Z,8Z,11Z,14Z)/18:1(11Z)) (SMP0077867); Cardiolipin Biosynthesis CL(16:1(9Z)/18:1(11Z)/20:4(5Z,8Z,11Z,14Z)/18:1(9Z)) (SMP0077868); Cardiolipin Biosynthesis CL(16:1(9Z)/18:1(11Z)/20:4(5Z,8Z,11Z,14Z)/20:4(5Z,8Z,11Z,14Z)) (SMP0077869); Cardiolipin Biosynthesis CL(16:1(9Z)/18:1(11Z)/22:5(4Z,7Z,10Z,13Z,16Z)/16:1(9Z)) (SMP0077870); Cardiolipin Biosynthesis CL(16:1(9Z)/18:1(11Z)/22:5(4Z,7Z,10Z,13Z,16Z)/18:1(11Z)) (SMP0077871); Cardiolipin Biosynthesis CL(16:1(9Z)/18:1(11Z)/22:5(4Z,7Z,10Z,13Z,16Z)/18:1(9Z)) (SMP0077872); Cardiolipin Biosynthesis CL(16:1(9Z)/18:1(11Z)/22:5(4Z,7Z,10Z,13Z,16Z)/22:5(4Z,7Z,10Z,13Z,16Z)) (SMP0077873); Cardiolipin Biosynthesis CL(16:1(9Z)/18:1(11Z)/22:5(4Z,7Z,10Z,13Z,16Z)/22:5(7Z,10Z,13Z,16Z,19Z)) (SMP0077874); Cardiolipin Biosynthesis CL(16:1(9Z)/18:1(11Z)/22:5(7Z,10Z,13Z,16Z,19Z)/16:1(9Z)) (SMP0077875); Cardiolipin Biosynthesis CL(16:1(9Z)/18:1(11Z)/22:5(7Z,10Z,13Z,16Z,19Z)/18:1(11Z)) (SMP0077876); Cardiolipin Biosynthesis CL(16:1(9Z)/18:1(11Z)/22:5(7Z,10Z,13Z,16Z,19Z)/18:1(9Z)) (SMP0077877); Cardiolipin Biosynthesis CL(16:1(9Z)/18:1(11Z)/22:5(7Z,10Z,13Z,16Z,19Z)/22:5(4Z,7Z,10Z,13Z,16Z)) (SMP0077878); Cardiolipin Biosynthesis CL(16:1(9Z)/18:1(11Z)/22:5(7Z,10Z,13Z,16Z,19Z)/22:5(7Z,10Z,13Z,16Z,19Z)) (SMP0077879); Cardiolipin Biosynthesis CL(16:1(9Z)/18:1(11Z)/22:6(4Z,7Z,10Z,13Z,16Z,19Z)/16:1(9Z)) (SMP0077880); Cardiolipin Biosynthesis CL(16:1(9Z)/18:1(11Z)/22:6(4Z,7Z,10Z,13Z,16Z,19Z)/18:1(11Z)) (SMP0077881); Cardiolipin Biosynthesis CL(16:1(9Z)/18:1(11Z)/22:6(4Z,7Z,10Z,13Z,16Z,19Z)/18:1(9Z)) (SMP0077882); Cardiolipin Biosynthesis CL(16:1(9Z)/18:1(11Z)/22:6(4Z,7Z,10Z,13Z,16Z,19Z)/22:6(4Z,7Z,10Z,13Z,16Z,19Z)) (SMP0077883); Cardiolipin Biosynthesis CL(16:1(9Z)/18:1(9Z)/16:1(9Z)/18:1(9Z)) (SMP0077884); Cardiolipin Biosynthesis CL(16:1(9Z)/18:1(9Z)/16:1(9Z)/18:2(9Z,12Z)) (SMP0077885); Cardiolipin Biosynthesis CL(16:1(9Z)/18:1(9Z)/16:1(9Z)/20:4(5Z,8Z,11Z,14Z)) (SMP0077886); Cardiolipin Biosynthesis CL(16:1(9Z)/18:1(9Z)/16:1(9Z)/22:5(4Z,7Z,10Z,13Z,16Z)) (SMP0077887); Cardiolipin Biosynthesis CL(16:1(9Z)/18:1(9Z)/16:1(9Z)/22:5(7Z,10Z,13Z,16Z,19Z)) (SMP0077888); Cardiolipin Biosynthesis CL(16:1(9Z)/18:1(9Z)/16:1(9Z)/22:6(4Z,7Z,10Z,13Z,16Z,19Z)) (SMP0077889); Cardiolipin Biosynthesis CL(16:1(9Z)/18:1(9Z)/18:1(11Z)/16:0) (SMP0077890); Cardiolipin Biosynthesis CL(16:1(9Z)/18:1(9Z)/18:1(11Z)/16:1(9Z)) (SMP0077891); Cardiolipin Biosynthesis CL(16:1(9Z)/18:1(9Z)/18:1(11Z)/18:0) (SMP0077892); Cardiolipin Biosynthesis CL(16:1(9Z)/18:1(9Z)/18:1(11Z)/18:1(11Z)) (SMP0077893); Cardiolipin Biosynthesis CL(16:1(9Z)/18:1(9Z)/18:1(11Z)/18:1(9Z)) (SMP0077894); Cardiolipin Biosynthesis CL(16:1(9Z)/18:1(9Z)/18:1(11Z)/18:2(9Z,12Z)) (SMP0077895); Cardiolipin Biosynthesis CL(16:1(9Z)/18:1(9Z)/18:1(11Z)/20:4(5Z,8Z,11Z,14Z)) (SMP0077896); Cardiolipin Biosynthesis CL(16:1(9Z)/18:1(9Z)/18:1(11Z)/22:5(4Z,7Z,10Z,13Z,16Z)) (SMP0077897); Cardiolipin Biosynthesis CL(16:1(9Z)/18:1(9Z)/18:1(11Z)/22:5(7Z,10Z,13Z,16Z,19Z)) (SMP0077898); Cardiolipin Biosynthesis CL(16:1(9Z)/18:1(9Z)/18:1(11Z)/22:6(4Z,7Z,10Z,13Z,16Z,19Z)) (SMP0077899); Cardiolipin Biosynthesis CL(16:1(9Z)/18:1(9Z)/18:1(9Z)/16:0) (SMP0077900); Cardiolipin Biosynthesis CL(16:1(9Z)/18:1(9Z)/18:1(9Z)/16:1(9Z)) (SMP0077901); Cardiolipin Biosynthesis CL(16:1(9Z)/18:1(9Z)/18:1(9Z)/18:0) (SMP0077902); Cardiolipin Biosynthesis CL(16:1(9Z)/18:1(9Z)/18:1(9Z)/18:1(11Z)) (SMP0077903); Cardiolipin Biosynthesis CL(16:1(9Z)/18:1(9Z)/18:1(9Z)/18:1(9Z)) (SMP0077904); Cardiolipin Biosynthesis CL(16:1(9Z)/18:1(9Z)/18:1(9Z)/18:2(9Z,12Z)) (SMP0077905); Cardiolipin Biosynthesis CL(16:1(9Z)/18:1(9Z)/18:1(9Z)/20:4(5Z,8Z,11Z,14Z)) (SMP0077906); Cardiolipin Biosynthesis CL(16:1(9Z)/18:1(9Z)/18:1(9Z)/22:5(4Z,7Z,10Z,13Z,16Z)) (SMP0077907); Cardiolipin Biosynthesis CL(16:1(9Z)/18:1(9Z)/18:1(9Z)/22:5(7Z,10Z,13Z,16Z,19Z)) (SMP0077908); Cardiolipin Biosynthesis CL(16:1(9Z)/18:1(9Z)/18:1(9Z)/22:6(4Z,7Z,10Z,13Z,16Z,19Z)) (SMP0077909); Cardiolipin Biosynthesis CL(16:1(9Z)/18:1(9Z)/18:2(9Z,12Z)/16:1(9Z)) (SMP0077910); Cardiolipin Biosynthesis CL(16:1(9Z)/18:1(9Z)/18:2(9Z,12Z)/18:1(11Z)) (SMP0077911)

Protein: Phosphatidate cytidylyltransferase 2 (gene CDS2, UniProt A0JNC1, BMDBP00079) (part 3 of 16)